Ortholog: HIP---CoA ligase
KEGG ortholog K18687
Symbol: fadD3
EC: 6.2.1.41

Reactions catalysed:
ATP + 3-[(3aS,4S,7aS)-7a-Methyl-1,5-dioxo-octahydro-1H-inden-4-yl]propanoate + CoA <=> AMP + Diphosphate + 3-[(3aS,4S,7aS)-7a-Methyl-1,5-dioxo-octahydro-1H-inden-4-yl]propanoyl-CoA (R10769)

Pathways:
Steroid degradation (map00984)
Metabolic pathways (map01100)
Microbial metabolism in diverse environments (map01120)

Functional classification:
Enzymes > 6. Ligases > 6.2  Forming carbon-sulfur bonds > 6.2.1  Acid-thiol ligases > 6.2.1.41  3-[(3aS,4S,7aS)-7a-methyl-1,5-dioxo-octahydro-1H-inden-4-yl]propanoate---CoA ligase

Genes in model organisms:
Mycobacterium tuberculosis H37Rv: fadD3

Cross-references:
COG: COG0318

References:
Horinouchi M et al. ORF18-disrupted mutant of Comamonas testosteroni TA441 accumulates significant amounts of 9,17-dioxo-1,2,3,4,10,19-hexanorandrostan-5-oic acid and its derivatives after incubation with steroids. J Steroid Biochem Mol Biol 101:78-84 (2006) doi:10.1016/j.jsbmb.2006.06.006
Casabon I et al. FadD3 is an acyl-CoA synthetase that initiates catabolism of cholesterol rings C and D in actinobacteria. Mol Microbiol 87:269-83 (2013) doi:10.1111/mmi.12095
